MNXR102969: Phospholipase A1 (phosphatidate, n-C14:1) (periplasm)

Reaction: (9E)-tetradecenoic acid (MNXM1364443) + 2-tetradec-7-enoyl-sn-glycerol 3-phosphate (MNXM5490) = 1,2-ditetradec-7-enoyl-sn-glycerol 3-phosphate (MNXM90512) + H2O (WATER)
Not balanced or not checked.
EC numbers: 3.1.1.32 (phospholipase A1)

The same reaction in each source database:
- BiGG PLIPA1A141pp (Phospholipase A1 (phosphatidate, n-C14:1) (periplasm)): 2-tetradec-7-enoyl-sn-glycerol 3-phosphate + Tetradecenoate (n-C14:1) = H2O H2O + 1,2-ditetradec-7-enoyl-sn-glycerol 3-phosphate
